One subsystem of Curated model of A. baumannii AB0057 (BioModels MODEL2406250011), a genome-scale metabolic model of Acinetobacter baumannii AB0057: 2 reactions and 6 genes.

1. Carboxylic acid dissociation, EC 4.2.1.1
   carbon dioxide + Water <=> proton + Bicarbonate  (cytoplasm)
   Genes: g.1744.peg.2168 or g.1744.peg.354

2. Peroxidase (multiple substrates), EC 1.11.1.21, 1.11.1.6, 1.11.1.7
   Hydrogen peroxide + methanol => formaldehyde + 2 Water  (cytoplasm)
   Genes: g.1744.peg.709 or g.1744.peg.3177 or g.1744.peg.275 or g.1744.peg.1824 or g.1744.peg.3177

Genes: g.1744.peg.2168, g.1744.peg.354, g.1744.peg.709, g.1744.peg.3177, g.1744.peg.275, g.1744.peg.1824

Subsystem: Miscellaneous